CTP biosynthesis via de novo pathway in Chlamydia muridarum (strain MoPn / Nigg)

Class: Pyrimidine metabolism

Sub-pathway: UDP from UMP (UMPK route)
Step 1 of 1: Uridylate kinase, gene pyrH (TC_0049), UniProt P71147, EC 2.7.4.22
  UMP + ATP = UDP + ADP [RHEA:24400]
  Regulation: Inhibited by UTP.
  Location: Cytoplasm
  Function: Catalyzes the reversible phosphorylation of UMP to UDP.
  Evidence for the pathway: by sequence model

Sub-pathway: CTP from UDP
Step 2 of 2: CTP synthase, gene pyrG (TC_0455), UniProt Q9PKL0, EC 6.3.4.2
  UTP + L-glutamine + ATP + H2O = CTP + L-glutamate + ADP + phosphate + 2 H(+) [RHEA:26426]
  L-glutamine + H2O = L-glutamate + NH4(+) [RHEA:15889]
  UTP + NH4(+) + ATP = CTP + ADP + phosphate + 2 H(+) [RHEA:16597]
  Regulation: Allosterically activated by GTP, when glutamine is the substrate; GTP has no effect on the reaction when ammonia is the substrate. The allosteric effector GTP functions by stabilizing the protein conformation that binds the tetrahedral intermediate(s) formed during glutamine hydrolysis. Inhibited by the product CTP, via allosteric rather than competitive inhibition.
  Function: Catalyzes the ATP-dependent amination of UTP to CTP with either L-glutamine or ammonia as the source of nitrogen. Regulates intracellular CTP levels through interactions with the four ribonucleotide triphosphates.
  Evidence for the pathway: by sequence model
